Olfr901 (MGI:MGI:3030735)
GO-CAM causal activity model. Organism: Mus musculus.

Annotated activities:
- Or8b42 acts causally upstream of or within G protein-coupled receptor signaling pathway [sequence alignment: PMID 14611657]
- Or8b42 acts causally upstream of or within sensory perception of smell [sequence alignment: PMID 14611657]
- Or8b42 has olfactory receptor activity [sequence alignment: PMID 14611657]
Other statements:
- Or8b42 (located in membrane) [sequence alignment: PMID 14611657]